SynGO synapse annotation of Snx27
GO-CAM causal activity model. Organism: Mus musculus.
Rationale: SNX27 co-localized with recycling endosome markers transferrin receptor and Rab11 in cultured hippocampal neurons (16 div) (Fig. 4b). Time-lapse imaging showed the mobilization of SNX27 along with recycling endosomes into spines (Fig. 4d,e, S4). Suppl. fig. 2 shows colocalization of epitopes for anti-SNX27 antibody with GFP-SNX27 and mCherry-SNX27 fluorescence.. Experimental description: "Hippocampal neuronal cultures were prepared from P0 mouse pups", p. 11 GFP-SNX27 and mCherry SNX27 were generated by subcloning human SNX27 (Origene) into pEGFP-N1 or pmCherry-N1 (Clontech) using Bgl11 and BamH1. The source or generation of the antibody for targeting endogenous SNX27 is not described.
Gene products: Snx27

Annotated activities:
1. activity of Snx27 [cell-based assay, confocal microscopy, immunodetection assay, over expression analysis: PMID 24458027]
   occurs in: postsynaptic recycling endosome (part of glutamatergic synapse (part of hippocampal formation)) [PMID 24458027]